KLRC3 (killer cell lectin-like receptor subfamily C, member 3)
Signalling relations curated in SPIKE. Organism: Homo sapiens.

- Interacts with: TYROBP (IP) [PMID 19254476]